References for The Lipid Intermediate Transporter (Arv1) Family (TC 9.A.19)

Georgiev, A.G., J. Johansen, V.D. Ramanathan, Y.Y. Sere, C.T. Beh, and A.K. Menon. (2013). Arv1 regulates PM and ER membrane structure and homeostasis but is dispensable for intracellular sterol transport. Traffic 14: 912-921.
Kajiwara, K., R. Watanabe, H. Pichler, K. Ihara, S. Murakami, H. Riezman, and K. Funato. (2008). Yeast ARV1 is required for efficient delivery of an early GPI intermediate to the first mannosyltransferase during GPI assembly and controls lipid flow from the endoplasmic reticulum. Mol. Biol. Cell 19: 2069-2082.
Karabinos, A., M. Hyblova, M. Eckertova, E. Tomkova, D. Schwartzova, N. Luckanicova, G. Magyarova, and G. Minarik. (2022). Dilated cardiomyopathy is a part of the ARV1-associated phenotype: a case report. J Med Case Rep 16: 98.
Lagor, W.R., F. Tong, K.E. Jarrett, W. Lin, D.M. Conlon, M. Smith, M.Y. Wang, B.O. Yenilmez, M.G. McCoy, D.W. Fields, S.M. O''Neill, R. Gupta, A. Kumaravel, V. Redon, R.S. Ahima, S.L. Sturley, J.T. Billheimer, and D.J. Rader. (2015). Deletion of murine Arv1 results in a lean phenotype with increased energy expenditure. Nutr Diabetes 5: e181.
Shechtman, C.F., A.L. Henneberry, T.A. Seimon, A.H. Tinkelenberg, L.J. Wilcox, E. Lee, M. Fazlollahi, A.B. Munkacsi, H.J. Bussemaker, I. Tabas, and S.L. Sturley. (2011). Loss of subcellular lipid transport due to ARV1 deficiency disrupts organelle homeostasis and activates the unfolded protein response. J. Biol. Chem. 286: 11951-11959.
Swain, E., J. Stukey, V. McDonough, M. Germann, Y. Liu, S.L. Sturley, and J.T. Nickels, Jr. (2002). Yeast cells lacking the ARV1 gene harbor defects in sphingolipid metabolism. Complementation by human ARV1. J. Biol. Chem. 277: 36152-36160.
Tinkelenberg, A.H., Y. Liu, F. Alcantara, S. Khan, Z. Guo, M. Bard, and S.L. Sturley. (2000). Mutations in yeast ARV1 alter intracellular sterol distribution and are complemented by human ARV1. J. Biol. Chem. 275: 40667-40670.
Tong, F., J. Billheimer, C.F. Shechtman, Y. Liu, R. Crooke, M. Graham, D.E. Cohen, S.L. Sturley, and D.J. Rader. (2010). Decreased expression of ARV1 results in cholesterol retention in the endoplasmic reticulum and abnormal bile acid metabolism. J. Biol. Chem. 285: 33632-33641.
Villasmil, M.L. and J.T. Nickels, Jr. (2011). Determination of the membrane topology of Arv1 and the requirement of the ER luminal region for Arv1 function in Saccharomyces cerevisiae. FEMS Yeast Res 11: 524-527.
Villasmil, M.L., A. Ansbach, and J.T. Nickels, Jr. (2011). The putative lipid transporter, Arv1, is required for activating pheromone-induced MAP kinase signaling in Saccharomyces cerevisiae. Genetics 187: 455-465.